Organism: Homo sapiens

Complexes listed under this subunit:
- [this subunit] x3 [PDB; PDB:7lro, PDB:2f6j, PDB:7lpk, PDB:7lrk, PDB:7dn4, PDB:8ou2, PDB:7kdw, PDB:2f6n]

Subunit: BPTF